Relations of Homo sapiens 14-hydroxy-E4-neuroprostane in Recon X, through Pathway Commons
Pathway Commons derived these pairs by rule from the database's reactions. Any PMIDs belong to those reactions, and may not test the pair.

14-hydroxy-E4-neuroprostane is produced from L-ascorbate [PMID 10694406, 12088281].
14-hydroxy-E4-neuroprostane is used to produce L-ascorbate [PMID 10694406, 12088281].
14-hydroxy-E4-neuroprostane reacts with dehydroascorbide(1-) [PMID 10694406, 12088281].